decreased dopamine leads to decreased reward
Key event relationship 1614, AOP-Wiki
Upstream event: decreased dopamine
Downstream event: decreased reward

Part of:
- Epigenetic modification of PPARG leading to adipogenesis (AOP 72)